Possible Homo sapiens genes, matched automatically to the figure's text: MAVS, LZTR1, NLRX1, OTUD1

Caption: Negative regulation of MAVS signaling by antagonistic viral proteins. Viruses attempt to escape the host antiviral immune response through the help of specialized proteins. Different evasion strategies occur, such as cleavage or proteasomal degradation of MAVS, or direct binding to the signaling molecules for blocking RLR pathways. The names of the proteins are shown in brackets after their encoding virus. EBOV, Ebola virus; HAV, hepatitis A virus; HBV, hepatitis B virus; HCV, hepatitis C virus; HIV-1, human immunodeficiency virus; hMPV, human metapneumovirus; HPIV, human parainfluenza viruses; HRVC, human rhinovirus C; IAV, influenza A virus; PRRSV, porcine reproductive and respiratory syndrome virus; RSV, respiratory syncytial virus; SARS-CoV and SARS-CoV-2, severe acute respiratory syndrome coronaviruses 1 and 2; SVV, Seneca valley virus. Color images are available online.
Paper: The MAVS Immune Recognition Pathway in Viral Infection and Sepsis. Arjun Sharma, et al. Antioxid Redox Signal.  December 2021;35(16):1376-1392. PMC8817698, F4
Pathway figure: MAVS Immune Recognition Pathway in Viral Infection and Sepsis
